acyl-CoA synthetase short chain family member 2
Class: enzyme
Family: Acyl-CoA synthetases
Genes: human ACSS2

Ligands:
- ADG-207 (inhibitor, inhibition; mouse)
- example 265 [WO2019097515A1] (inhibitor, inhibition; pIC50 8.4; human)